Diarylheptanoids
Homo sapiens, Comparative Toxicogenomics Database, MeSH D036381

Diarylheptanoids results in increased expression of mRNA:
- CTSD, MYC, PGR, TFF1 (PMID 19654927)
- CYP2B6, CYP3A4 (PMID 23850985)
- ESR1 (PMID 23552522)

Diarylheptanoids results in decreased activity of protein:
- CYP1A2, CYP2B6, CYP2C19, CYP2C9, CYP2D6, CYP3A4 (PMID 23850985)

Diarylheptanoids results in increased activity of protein:
- ESR1, ESR2 (PMID 19654927)

Interactions in context:
- Fulvestrant inhibits the reaction [Diarylheptanoids results in increased expression of CTSD mRNA] (PMID 19654927)
- Fulvestrant inhibits the reaction [Diarylheptanoids results in increased activity of ESR1 protein] (PMID 19654927)
- Fulvestrant inhibits the reaction [Diarylheptanoids results in increased expression of ESR1 mRNA] (PMID 23552522)
- Fulvestrant inhibits the reaction [Diarylheptanoids results in increased activity of ESR2 protein] (PMID 19654927)
- Fulvestrant inhibits the reaction [Diarylheptanoids results in increased expression of MYC mRNA] (PMID 19654927)
- Fulvestrant inhibits the reaction [Diarylheptanoids results in increased expression of PGR mRNA] (PMID 19654927)
- Fulvestrant inhibits the reaction [Diarylheptanoids results in increased expression of TFF1 mRNA] (PMID 19654927)

Effects on cell and tissue processes:
- Diarylheptanoids results in increased apoptotic process, in Lung, Cell Line, Tumor (PMID 26944434)
- Diarylheptanoids results in increased apoptotic process, in Keratinocytes, Cell Line (PMID 26944434)
- Diarylheptanoids affects regulation of mitochondrial membrane potential, in Keratinocytes, Cell Line (PMID 26944434)
